MNXR194282: reaction in the MetaNetX namespace

Reaction: 4-[(2E,7S,8E,10E,13R,14R,16E,18E)-14-ethyl-7,13-dihydroxy-2,16,18-trimethylicosa-2,8,10,16,18-pentaenoyl]-2-methylidene-5-oxo-2,5-dihydro-1H-pyrrol-3-olate = 4-[(1R,2R,4aS,5S,8aR)-2-[(2R,3R,5E,7E)-3-ethyl-2-hydroxy-5,7-dimethylnona-5,7-dien-1-yl]-5-hydroxy-1-methyl-1,2,4a,5,6,7,8,8a-octahydronaphthalene-1-carbonyl]-2-methylidene-5-oxo-2,5-dihydro-1H-pyrrol-3-olate
Mass and charge balanced.
Compounds:
- 4-[(2E,7S,8E,10E,13R,14R,16E,18E)-14-ethyl-7,13-dihydroxy-2,16,18-trimethylicosa-2,8,10,16,18-pentaenoyl]-2-methylidene-5-oxo-2,5-dihydro-1H-pyrrol-3-olate (MNXM1119268; chebi:155854), C30H42NO5, charge -1, SMILES C=C1NC(=O)C(C(=O)/C(C)=C/CCC[C@H](O)/C=C/C=C/C[C@@H](O)[C@H](CC)C/C(C)=C/C(C)=C/C)=C1[O-]
- 4-[(1R,2R,4aS,5S,8aR)-2-[(2R,3R,5E,7E)-3-ethyl-2-hydroxy-5,7-dimethylnona-5,7-dien-1-yl]-5-hydroxy-1-methyl-1,2,4a,5,6,7,8,8a-octahydronaphthalene-1-carbonyl]-2-methylidene-5-oxo-2,5-dihydro-1H-pyrrol-3-olate (MNXM1119269; chebi:155855), C30H42NO5, charge -1, SMILES C=C1NC(=O)C(C(=O)[C@@]2(C)[C@@H]3CCC[C@H](O)[C@H]3C=C[C@H]2C[C@@H](O)[C@H](CC)C/C(C)=C/C(C)=C/C)=C1[O-]

The same reaction in each source database:
- Rhea 64476: 4-[(2E,7S,8E,10E,13R,14R,16E,18E)-14-ethyl-7,13-dihydroxy-2,16,18-trimethylicosa-2,8,10,16,18-pentaenoyl]-2-methylidene-5-oxo-2,5-dihydro-1H-pyrrol-3-olate = 4-[(1R,2R,4aS,5S,8aR)-2-[(2R,3R,5E,7E)-3-ethyl-2-hydroxy-5,7-dimethylnona-5,7-dien-1-yl]-5-hydroxy-1-methyl-1,2,4a,5,6,7,8,8a-octahydronaphthalene-1-carbonyl]-2-methylidene-5-oxo-2,5-dihydro-1H-pyrrol-3-olate
